Category: MYCOBACTERIUM TUBERCULOSIS, SUSCEPTIBILITY TO (finding)
Organism: Homo sapiens
Source: DisGeNet, disease

Members (11):
1. CCL2, CD209, CISH, IFNG, IFNGR1, IRGM, MC3R, SLC11A1, SP110, TIRAP, TLR2